Pathway figure: Omics markers of the red cell storage lesion and metabolic linkage
Paper: Omics markers of the red cell storage lesion and metabolic linkage. Angelo D’Alessandro, et al. Blood Transfus. 2017 Mar;15(2):137-144. PMC5336335, Figure 2
Automatic matches of the figure's words to Homo sapiens gene names (unchecked): HBB, PKD2, PCSK1

Caption: Metabolic markers of the red blood cell (RBC) storage lesion have been identified through statistical analysis, such as Partial least-square discriminant analysis (A) and receiver operating characteristic curves (ROC),.A combination of redox proteomics, quantitative proteomics and metabolic flux analyses has revealed a role for the oxidative stress-dependent regulation of glyceraldehyde 3-phosphate dehydrogenase (GAPDH) activity in mediating the activation of the pentose phosphate pathway (PPP) to generate reducing equivalents in the attempt to counteract oxidative stress over storage,. (B). Correlative analysis of metabolic and protein markers of the storage lesion was here performed and plotted as a heat map (black = R>0.75) (C). Of note, metabolic markers of the RBC storage age correlated with the absolute concentration of supernatant haemoglobin over storage, a marker of RBC vesiculation and haemolysis (D–G). Though only correlative analyses are here provided, it is interesting to note that all the metabolites showing the highest positive correlations with supernatant haemoglobin were part of the purine catabolism/salvage pathway, a pathway that is activated by oxidative lesion to the purine nucleoside pool and is in part counteracted by salvage reactions fueled by aspartate consumption and resulting in fumaratemalate accumulation (H).
